nitric oxide-associated protein 1
KEGG ortholog K19832
Symbol: NOA1

Functional classification
- KEGG Orthology (KO) > Brite Hierarchies > Protein families: genetic information processing > Ribosome biogenesis
- KEGG Orthology (KO) > Brite Hierarchies > Protein families: genetic information processing > Mitochondrial biogenesis
- Ribosome biogenesis > Eukaryotic type > Other ribosome biogenesis factors
- Mitochondrial biogenesis > Mitochondrial DNA transcription, translation, and replication factors > Mitochondrial transcription and translation factors > Other mitochondrial DNA transcription and translation factors

Genes in model organisms
- Homo sapiens (human): NOA1
- Mus musculus (house mouse): Noa1
- Drosophila melanogaster (fruit fly): CG10914
- Caenorhabditis elegans (nematode): noa-1
- Rattus norvegicus (rat): Noa1
- Danio rerio (zebrafish): noa1

References
- Kolanczyk M et al. NOA1 is an essential GTPase required for mitochondrial protein synthesis. Mol Biol Cell 22:1-11 (2011) doi:10.1091/mbc.E10-07-0643
- Tang T et al. hNOA1 interacts with complex I and DAP3 and regulates mitochondrial respiration and apoptosis. J Biol Chem 284:5414-24 (2009) doi:10.1074/jbc.M807797200
